Venues of prenatal alcohol exposure (PAE) altering neuroinflammation
Lifelong Impacts of Moderate Prenatal Alcohol Exposure on Neuroimmune Function. Shahani Noor, et al. Front Immunol. 2018;9:1107. PMC5992426, F2

Potential venues of prenatal alcohol exposure (PAE) altering neuroinflammation. Moderate PAE leads to epigenetic alterations of neural gene expression that may extend to glial-immune cells altering their basal activation status and function (not shown here). Based on current supporting evidence, this schematic diagram shows several other potential mechanisms underlying PAE’s contribution to central nervous system (CNS) inflammation. (A) PAE-induced toll-like receptor 4 (TLR4)-mediated signaling activates the NFκB pathway in microglia and astrocytes leading to production of various inflammatory cytokine, as explored in high-alcohol exposure models. PAE-induced expression and function of TLRs may lead to altered neuroimmune responses followed by subsequent immune activation. (B) PAE increases C–C motif chemokine ligand-2 (CCL2) production in the CNS that may be released damaged neurons in the CNS and also via blood-brain-barrier (BBB). CCL2 acts on peripheral leukocytes to recruit them to the CNS. Glial cells also express C–C motif chemokine receptor 2 (CCR2) and produce inflammatory cytokines in response to CCL2. Similarly, PAE-induced increases in adhesions molecules such as vascular cell adhesion molecule-1 [VCAM-1, binds with very late antigen-4 (VLA-4) on leukocytes] and leukocyte function-associated antigen-1 (LFA-1), in conjunction with altered morphology of glia limitans, may facilitate and increase the magnitude of peripheral leukocyte migration across BBB following subsequent immune activation. (C) PAE decreases glutamate aspartate transporter (GLAST) expression and/or function, decreasing normal glutamate removal by astrocytes, with consequent increased neuronal activation, augmenting pathological neuroimmune interactions.

Text mining of the figure suggests these Homo sapiens genes: TLR4, BDNF, IL1B, CCL2, GFAP, VCAM1, CCR2, ICAM1
Text mining of the figure suggests these Mus musculus genes: Tlr4, Bdnf, Ccl2, Gfap, Ccr2
